Target: leukocyte immunoglobulin like receptor A4
Class: protein
Family: CD molecules
Genes: human LILRA4

Ligands:
anti-ILT7 antibody (antibody, binding, selective; human)